MNXR183085: reaction in the MetaNetX namespace

Reaction: D-mannose (MNXM1364107) + (Man)1(*)2 (MNXM731706) = (Man)1(*)2 (MNXM731704) + H2O (WATER)
Not balanced or not checked.

The same reaction in each source database:
- ModelSEED rxn39621: H2O + (Man)1(*)2 = D-Mannose + (Man)1(*)2
